Curated chemical-gene interactions, Comparative Toxicogenomics Database (part 10 of 14)
Organism: Mus musculus

- N-(2-(4-bromocinnamylamino)ethyl)-5-isoquinolinesulfonamide inhibits the reaction [[licarin A affects the susceptibility to [INS protein co-treated with the compound co-treated with Dexamethasone]] which results in increased activation of protein kinase A activity], in Mesenchymal Stem Cells, Cell Line, Tumor (PMID 29288687)
- boric acid inhibits the reaction [[Dexamethasone co-treated with the compound co-treated with INS protein] results in increased activation of protein kinase B activity], in 3T3-L1 Cells (PMID 28285642)
- [Dexamethasone co-treated with the compound co-treated with INS protein] results in increased activation of protein kinase B activity, in 3T3-L1 Cells (PMID 28285642)
- sodium pentaborate inhibits the reaction [[Dexamethasone co-treated with the compound co-treated with INS protein] results in increased activation of protein kinase B activity], in 3T3-L1 Cells (PMID 28285642)
- the compound promotes the reaction [[Dexamethasone co-treated with INS1 protein] results in increased adipose tissue development], in 3T3-L1 Cells (PMID 9543393)
- the compound results in increased adipose tissue development, in Bone Marrow, Stromal Cells, Cells, Cultured (PMID 9564879)
- the compound results in increased adipose tissue development, in Bone Marrow, Stromal Cells, Cell Line (PMID 9564879)
- [BMP7 protein co-treated with INS1 protein co-treated with Triiodothyronine co-treated with the compound co-treated with Dexamethasone co-treated with Indomethacin] results in increased adipose tissue development, in Mesenchymal Stem Cells, Cell Line (PMID 33091441)
- Calcitriol inhibits the reaction [the compound results in increased adipose tissue development], in Bone Marrow, Stromal Cells, Cells, Cultured (PMID 9564879)
- Calcitriol inhibits the reaction [the compound results in increased adipose tissue development], in Bone Marrow, Stromal Cells, Cell Line (PMID 9564879)
- [Dexamethasone co-treated with the compound co-treated with INS1] results in increased adipose tissue development, in 3T3-L1 Cells (PMID 10496339)
- [INS1 protein co-treated with Dexamethasone co-treated with the compound] results in increased adipose tissue development, in 3T3-L1 Cells (PMID 11101056)
- Ritonavir promotes the reaction [[INS1 protein co-treated with Dexamethasone co-treated with the compound] results in increased adipose tissue development], in 3T3-L1 Cells (PMID 11101056)
- Simvastatin inhibits the reaction [[Dexamethasone co-treated with the compound co-treated with INS1] results in increased adipose tissue development], in 3T3-L1 Cells (PMID 10496339)
- Wortmannin inhibits the reaction [[Dexamethasone co-treated with the compound co-treated with INS1] results in increased adipose tissue development], in 3T3-L1 Cells (PMID 10496339)
- Chloroquine inhibits the reaction [Methylmercury Compounds promotes the reaction [[the compound co-treated with Dexamethasone co-treated with INS protein] affects autophagy]], in 3T3-L1 Cells (PMID 36708982)
- Methylmercury Compounds promotes the reaction [[the compound co-treated with Dexamethasone co-treated with INS protein] affects autophagy], in 3T3-L1 Cells (PMID 36708982)
- [the compound co-treated with Dexamethasone co-treated with INS1 protein] results in increased brown fat cell differentiation, in Cells, Cultured (PMID 32417366)
- [INS1 protein co-treated with Triiodothyronine co-treated with Dexamethasone co-treated with the compound co-treated with Indomethacin] results in increased brown fat cell differentiation, in Adipose Tissue, White, Stromal Cells, Cells, Cultured (PMID 25761413)
- Resveratrol affects the reaction [[INS1 protein co-treated with Triiodothyronine co-treated with Dexamethasone co-treated with the compound co-treated with Indomethacin] results in increased brown fat cell differentiation], in Adipose Tissue, White, Stromal Cells, Cells, Cultured (PMID 25761413)
- [Triiodothyronine co-treated with Rosiglitazone co-treated with INS1 protein co-treated with Dexamethasone co-treated with the compound] results in increased brown fat cell differentiation, in 3T3-L1 Cells (PMID 26972250)
- the compound promotes the reaction [CGB3 protein results in increased cAMP biosynthetic process], in Leydig Cells, Cell Line (PMID 26377646)
- [the compound co-treated with Dexamethasone co-treated with INS protein] results in increased cell differentiation, in 3T3-L1 Cells (PMID 14984747, 15748605)
- [Dexamethasone co-treated with the compound co-treated with INS] results in increased cell differentiation, in 3T3-L1 Cells (PMID 11416043)
- Glucose inhibits the reaction [[the compound co-treated with Dexamethasone co-treated with INS] results in increased cell differentiation], in 3T3-L1 Cells (PMID 14984747)
- PD 068235 inhibits the reaction [[Dexamethasone co-treated with the compound co-treated with INS protein] results in increased cell differentiation], in 3T3-L1 Cells (PMID 11416043)
- 5,7-dihydroxy-2-methyl-8-(4-(3-hydroxy-1-methyl)-piperidinyl)-4H-1-benzopyran-4-one inhibits the reaction [[INS1 protein co-treated with the compound co-treated with Dexamethasone] results in increased cell population proliferation], in 3T3-L1 Cells (PMID 24646949)
- 5,7-dihydroxy-2-methyl-8-(4-(3-hydroxy-1-methyl)-piperidinyl)-4H-1-benzopyran-4-one inhibits the reaction [[INS1 protein co-treated with the compound co-treated with Dexamethasone] results in increased cell population proliferation], in Embryo, Mammalian, Cell Line, Tumor (PMID 24646949)
- [INS1 protein co-treated with the compound co-treated with Dexamethasone] results in increased cell population proliferation, in 3T3-L1 Cells (PMID 24646949)
- [INS1 protein co-treated with the compound co-treated with Dexamethasone] results in increased cell population proliferation, in Embryo, Mammalian, Cell Line, Tumor (PMID 24646949)
- [INS1 protein co-treated with Dexamethasone co-treated with the compound] results in increased cell population proliferation, in 3T3 Cells (PMID 24576443)
- [INS1 protein co-treated with Dexamethasone co-treated with the compound] results in increased cell population proliferation, in Fibroblasts, Cells, Cultured (PMID 24576443)
- [lanthanide nitrate affects the reaction [[the compound co-treated with Dexamethasone co-treated with Insulin] results in increased fat cell differentiation]] which results in increased cell population proliferation, in 3T3-L1 Cells (PMID 36065135)
- potassium chromate(VI) inhibits the reaction [[INS1 protein co-treated with Dexamethasone co-treated with the compound] results in increased cell population proliferation], in 3T3 Cells (PMID 24576443)
- potassium chromate(VI) inhibits the reaction [[INS1 protein co-treated with Dexamethasone co-treated with the compound] results in increased cell population proliferation], in Fibroblasts, Cells, Cultured (PMID 24576443)
- [Rosiglitazone co-treated with Dexamethasone co-treated with the compound co-treated with INS1 protein] results in increased cell population proliferation, in 3T3-L1 Cells (PMID 34323617)
- [licarin A affects the susceptibility to [INS protein co-treated with the compound co-treated with Dexamethasone]] which results in increased cellular lipid catabolic process, in Mesenchymal Stem Cells, Cell Line, Tumor (PMID 29288687)
- [[licarin A affects the susceptibility to [INS protein co-treated with the compound co-treated with Dexamethasone]] which results in increased cellular lipid catabolic process] which results in increased secretion of Glycerol, in Mesenchymal Stem Cells, Cell Line, Tumor (PMID 29288687)
- [the compound co-treated with INS1 protein] affects cellular lipid metabolic process, in 3T3-L1 Cells (PMID 34323617)
- [[the compound co-treated with INS1 protein] affects cellular lipid metabolic process] which results in increased abundance of Lipids, in 3T3-L1 Cells (PMID 34323617)
- 5-chloro-1-(4-chlorobenzyl)-3-(phenylthio)indole-2-carboxylic acid promotes the reaction [[[the compound co-treated with INS1 protein] affects cellular lipid metabolic process] which results in increased abundance of Lipids], in 3T3-L1 Cells (PMID 34323617)
- 5-chloro-1-(4-chlorobenzyl)-3-(phenylthio)indole-2-carboxylic acid promotes the reaction [[[Dexamethasone co-treated with the compound co-treated with INS1 protein] affects cellular lipid metabolic process] which results in increased abundance of Lipids], in Skull, Bone Marrow, Stromal Cells, Cell Line (PMID 34323617)
- acetyl methyl tetramethyl tetralin promotes the reaction [[[Dexamethasone co-treated with the compound co-treated with INS1 protein] affects cellular lipid metabolic process] which results in increased abundance of Lipids], in Skull, Bone Marrow, Stromal Cells, Cell Line (PMID 34323617)
- Alitretinoin inhibits the reaction [[[Dexamethasone co-treated with the compound co-treated with INS1 protein] affects cellular lipid metabolic process] which results in increased abundance of Lipids], in 3T3-L1 Cells (PMID 34323617)
- Alitretinoin promotes the reaction [[[Dexamethasone co-treated with the compound co-treated with INS1 protein] affects cellular lipid metabolic process] which results in increased abundance of Lipids], in Skull, Bone Marrow, Stromal Cells, Cell Line (PMID 34323617)
- Allethrins promotes the reaction [[[the compound co-treated with INS1 protein] affects cellular lipid metabolic process] which results in increased abundance of Lipids], in 3T3-L1 Cells (PMID 34323617)
- Allethrins promotes the reaction [[[Dexamethasone co-treated with the compound co-treated with INS1 protein] affects cellular lipid metabolic process] which results in increased abundance of Lipids], in 3T3-L1 Cells (PMID 34323617)
- Allethrins promotes the reaction [[[Dexamethasone co-treated with the compound co-treated with INS1 protein] affects cellular lipid metabolic process] which results in increased abundance of Lipids], in Skull, Bone Marrow, Stromal Cells, Cell Line (PMID 34323617)
- bisphenol A promotes the reaction [[[the compound co-treated with INS1 protein] affects cellular lipid metabolic process] which results in increased abundance of Lipids], in 3T3-L1 Cells (PMID 34323617)
- candesartan cilexetil promotes the reaction [[[the compound co-treated with INS1 protein] affects cellular lipid metabolic process] which results in increased abundance of Lipids], in 3T3-L1 Cells (PMID 34323617)
- candesartan cilexetil promotes the reaction [[[Dexamethasone co-treated with the compound co-treated with INS1 protein] affects cellular lipid metabolic process] which results in increased abundance of Lipids], in 3T3-L1 Cells (PMID 34323617)
- candesartan cilexetil promotes the reaction [[[Dexamethasone co-treated with the compound co-treated with INS1 protein] affects cellular lipid metabolic process] which results in increased abundance of Lipids], in Skull, Bone Marrow, Stromal Cells, Cell Line (PMID 34323617)
- Corticosterone promotes the reaction [[[the compound co-treated with INS1 protein] affects cellular lipid metabolic process] which results in increased abundance of Lipids], in 3T3-L1 Cells (PMID 34323617)
- Corticosterone promotes the reaction [[[Dexamethasone co-treated with the compound co-treated with INS1 protein] affects cellular lipid metabolic process] which results in increased abundance of Lipids], in Skull, Bone Marrow, Stromal Cells, Cell Line (PMID 34323617)
- cyazofamid promotes the reaction [[[Dexamethasone co-treated with the compound co-treated with INS1 protein] affects cellular lipid metabolic process] which results in increased abundance of Lipids], in 3T3-L1 Cells (PMID 34323617)
- cyazofamid promotes the reaction [[[Dexamethasone co-treated with the compound co-treated with INS1 protein] affects cellular lipid metabolic process] which results in increased abundance of Lipids], in Skull, Bone Marrow, Stromal Cells, Cell Line (PMID 34323617)
- d,d-T80-prallethrin promotes the reaction [[[the compound co-treated with INS1 protein] affects cellular lipid metabolic process] which results in increased abundance of Lipids], in 3T3-L1 Cells (PMID 34323617)
- d,d-T80-prallethrin promotes the reaction [[[Dexamethasone co-treated with the compound co-treated with INS1 protein] affects cellular lipid metabolic process] which results in increased abundance of Lipids], in Skull, Bone Marrow, Stromal Cells, Cell Line (PMID 34323617)
- dexamethasone 21-phosphate promotes the reaction [[[the compound co-treated with INS1 protein] affects cellular lipid metabolic process] which results in increased abundance of Lipids], in 3T3-L1 Cells (PMID 34323617)
- dexamethasone 21-phosphate promotes the reaction [[[Dexamethasone co-treated with the compound co-treated with INS1 protein] affects cellular lipid metabolic process] which results in increased abundance of Lipids], in Skull, Bone Marrow, Stromal Cells, Cell Line (PMID 34323617)
- [Dexamethasone co-treated with the compound co-treated with INS1 protein] affects cellular lipid metabolic process, in 3T3-L1 Cells (PMID 34323617)
- [Dexamethasone co-treated with the compound co-treated with INS1 protein] affects cellular lipid metabolic process, in Skull, Bone Marrow, Stromal Cells, Cell Line (PMID 34323617)
- [[Dexamethasone co-treated with the compound co-treated with INS1 protein] affects cellular lipid metabolic process] which results in increased abundance of Lipids, in 3T3-L1 Cells (PMID 34323617)
- [[Dexamethasone co-treated with the compound co-treated with INS1 protein] affects cellular lipid metabolic process] which results in increased abundance of Lipids, in Skull, Bone Marrow, Stromal Cells, Cell Line (PMID 34323617)
- dibutyldichlorotin inhibits the reaction [[[the compound co-treated with INS1 protein] affects cellular lipid metabolic process] which results in increased abundance of Lipids], in 3T3-L1 Cells (PMID 34323617)
- dibutyldichlorotin inhibits the reaction [[[Dexamethasone co-treated with the compound co-treated with INS1 protein] affects cellular lipid metabolic process] which results in increased abundance of Lipids], in 3T3-L1 Cells (PMID 34323617)
- dibutyldichlorotin promotes the reaction [[[Dexamethasone co-treated with the compound co-treated with INS1 protein] affects cellular lipid metabolic process] which results in increased abundance of Lipids], in Skull, Bone Marrow, Stromal Cells, Cell Line (PMID 34323617)
- disodium (R,R)-5-(2-((2-(3-chlorophenyl)-2-hydroxyethyl)-amino)propyl)-1,3-benzodioxole-2,3-dicarboxylate inhibits the reaction [[[Dexamethasone co-treated with the compound co-treated with INS1 protein] affects cellular lipid metabolic process] which results in increased abundance of Lipids], in Skull, Bone Marrow, Stromal Cells, Cell Line (PMID 34323617)
- Fenthion promotes the reaction [[[Dexamethasone co-treated with the compound co-treated with INS1 protein] affects cellular lipid metabolic process] which results in increased abundance of Lipids], in 3T3-L1 Cells (PMID 34323617)
- Fenthion promotes the reaction [[[Dexamethasone co-treated with the compound co-treated with INS1 protein] affects cellular lipid metabolic process] which results in increased abundance of Lipids], in Skull, Bone Marrow, Stromal Cells, Cell Line (PMID 34323617)
- Firemaster 550 promotes the reaction [[[the compound co-treated with INS1 protein] affects cellular lipid metabolic process] which results in increased abundance of Lipids], in 3T3-L1 Cells (PMID 34323617)
- Firemaster 550 promotes the reaction [[[Dexamethasone co-treated with the compound co-treated with INS1 protein] affects cellular lipid metabolic process] which results in increased abundance of Lipids], in 3T3-L1 Cells (PMID 34323617)
- Firemaster 550 promotes the reaction [[[Dexamethasone co-treated with the compound co-treated with INS1 protein] affects cellular lipid metabolic process] which results in increased abundance of Lipids], in Skull, Bone Marrow, Stromal Cells, Cell Line (PMID 34323617)
- honokiol promotes the reaction [[[Dexamethasone co-treated with the compound co-treated with INS1 protein] affects cellular lipid metabolic process] which results in increased abundance of Lipids], in Skull, Bone Marrow, Stromal Cells, Cell Line (PMID 34323617)
- LG 100268 promotes the reaction [[[the compound co-treated with INS1 protein] affects cellular lipid metabolic process] which results in increased abundance of Lipids], in 3T3-L1 Cells (PMID 34323617)
- LG 100268 promotes the reaction [[[Dexamethasone co-treated with the compound co-treated with INS1 protein] affects cellular lipid metabolic process] which results in increased abundance of Lipids], in Skull, Bone Marrow, Stromal Cells, Cell Line (PMID 34323617)
- LG 100754 promotes the reaction [[[Dexamethasone co-treated with the compound co-treated with INS1 protein] affects cellular lipid metabolic process] which results in increased abundance of Lipids], in Skull, Bone Marrow, Stromal Cells, Cell Line (PMID 34323617)
- magnolol promotes the reaction [[[the compound co-treated with INS1 protein] affects cellular lipid metabolic process] which results in increased abundance of Lipids], in 3T3-L1 Cells (PMID 34323617)
- magnolol promotes the reaction [[[Dexamethasone co-treated with the compound co-treated with INS1 protein] affects cellular lipid metabolic process] which results in increased abundance of Lipids], in 3T3-L1 Cells (PMID 34323617)
- magnolol promotes the reaction [[[Dexamethasone co-treated with the compound co-treated with INS1 protein] affects cellular lipid metabolic process] which results in increased abundance of Lipids], in Skull, Bone Marrow, Stromal Cells, Cell Line (PMID 34323617)
- Melengestrol Acetate promotes the reaction [[[the compound co-treated with INS1 protein] affects cellular lipid metabolic process] which results in increased abundance of Lipids], in 3T3-L1 Cells (PMID 34323617)
- mono-(2-ethylhexyl)phthalate promotes the reaction [[[the compound co-treated with INS1 protein] affects cellular lipid metabolic process] which results in increased abundance of Lipids], in 3T3-L1 Cells (PMID 34323617)
- mono-(2-ethylhexyl)phthalate promotes the reaction [[[Dexamethasone co-treated with the compound co-treated with INS1 protein] affects cellular lipid metabolic process] which results in increased abundance of Lipids], in Skull, Bone Marrow, Stromal Cells, Cell Line (PMID 34323617)
- netoglitazone promotes the reaction [[[the compound co-treated with INS1 protein] affects cellular lipid metabolic process] which results in increased abundance of Lipids], in 3T3-L1 Cells (PMID 34323617)
- netoglitazone promotes the reaction [[[Dexamethasone co-treated with the compound co-treated with INS1 protein] affects cellular lipid metabolic process] which results in increased abundance of Lipids], in 3T3-L1 Cells (PMID 34323617)
- netoglitazone promotes the reaction [[[Dexamethasone co-treated with the compound co-treated with INS1 protein] affects cellular lipid metabolic process] which results in increased abundance of Lipids], in Skull, Bone Marrow, Stromal Cells, Cell Line (PMID 34323617)
- Pioglitazone promotes the reaction [[[the compound co-treated with INS1 protein] affects cellular lipid metabolic process] which results in increased abundance of Lipids], in 3T3-L1 Cells (PMID 34323617)
- Pioglitazone promotes the reaction [[[Dexamethasone co-treated with the compound co-treated with INS1 protein] affects cellular lipid metabolic process] which results in increased abundance of Lipids], in 3T3-L1 Cells (PMID 34323617)
- Pioglitazone promotes the reaction [[[Dexamethasone co-treated with the compound co-treated with INS1 protein] affects cellular lipid metabolic process] which results in increased abundance of Lipids], in Skull, Bone Marrow, Stromal Cells, Cell Line (PMID 34323617)
- protectin D1 promotes the reaction [[[Dexamethasone co-treated with the compound co-treated with INS1 protein] affects cellular lipid metabolic process] which results in increased abundance of Lipids], in Skull, Bone Marrow, Stromal Cells, Cell Line (PMID 34323617)
- quinoxyfen promotes the reaction [[[the compound co-treated with INS1 protein] affects cellular lipid metabolic process] which results in increased abundance of Lipids], in 3T3-L1 Cells (PMID 34323617)
- Roscovitine inhibits the reaction [[[the compound co-treated with INS1 protein] affects cellular lipid metabolic process] which results in increased abundance of Lipids], in 3T3-L1 Cells (PMID 34323617)
- Roscovitine promotes the reaction [[[Dexamethasone co-treated with the compound co-treated with INS1 protein] affects cellular lipid metabolic process] which results in increased abundance of Lipids], in 3T3-L1 Cells (PMID 34323617)
- Roscovitine promotes the reaction [[[Dexamethasone co-treated with the compound co-treated with INS1 protein] affects cellular lipid metabolic process] which results in increased abundance of Lipids], in Skull, Bone Marrow, Stromal Cells, Cell Line (PMID 34323617)
- Rosiglitazone promotes the reaction [[[the compound co-treated with INS1 protein] affects cellular lipid metabolic process] which results in increased abundance of Lipids], in 3T3-L1 Cells (PMID 34323617)
- Rosiglitazone promotes the reaction [[[Dexamethasone co-treated with the compound co-treated with INS1 protein] affects cellular lipid metabolic process] which results in increased abundance of Lipids], in 3T3-L1 Cells (PMID 34323617)
- Rosiglitazone promotes the reaction [[[Dexamethasone co-treated with the compound co-treated with INS1 protein] affects cellular lipid metabolic process] which results in increased abundance of Lipids], in Skull, Bone Marrow, Stromal Cells, Cell Line (PMID 34323617)
- S26948 promotes the reaction [[[the compound co-treated with INS1 protein] affects cellular lipid metabolic process] which results in increased abundance of Lipids], in 3T3-L1 Cells (PMID 34323617)
- S26948 promotes the reaction [[[Dexamethasone co-treated with the compound co-treated with INS1 protein] affects cellular lipid metabolic process] which results in increased abundance of Lipids], in 3T3-L1 Cells (PMID 34323617)
- S26948 promotes the reaction [[[Dexamethasone co-treated with the compound co-treated with INS1 protein] affects cellular lipid metabolic process] which results in increased abundance of Lipids], in Skull, Bone Marrow, Stromal Cells, Cell Line (PMID 34323617)
- sodium arsenite inhibits the reaction [[[the compound co-treated with INS1 protein] affects cellular lipid metabolic process] which results in increased abundance of Lipids], in 3T3-L1 Cells (PMID 34323617)
- T 0070907 inhibits the reaction [[[Dexamethasone co-treated with the compound co-treated with INS1 protein] affects cellular lipid metabolic process] which results in increased abundance of Lipids], in Skull, Bone Marrow, Stromal Cells, Cell Line (PMID 34323617)
- T0901317 inhibits the reaction [[[Dexamethasone co-treated with the compound co-treated with INS1 protein] affects cellular lipid metabolic process] which results in increased abundance of Lipids], in Skull, Bone Marrow, Stromal Cells, Cell Line (PMID 34323617)
- tebuconazole promotes the reaction [[[the compound co-treated with INS1 protein] affects cellular lipid metabolic process] which results in increased abundance of Lipids], in 3T3-L1 Cells (PMID 34323617)
- tebuconazole promotes the reaction [[[Dexamethasone co-treated with the compound co-treated with INS1 protein] affects cellular lipid metabolic process] which results in increased abundance of Lipids], in 3T3-L1 Cells (PMID 34323617)
- Telmisartan promotes the reaction [[[the compound co-treated with INS1 protein] affects cellular lipid metabolic process] which results in increased abundance of Lipids], in 3T3-L1 Cells (PMID 34323617)
- Telmisartan promotes the reaction [[[Dexamethasone co-treated with the compound co-treated with INS1 protein] affects cellular lipid metabolic process] which results in increased abundance of Lipids], in 3T3-L1 Cells (PMID 34323617)
- Telmisartan promotes the reaction [[[Dexamethasone co-treated with the compound co-treated with INS1 protein] affects cellular lipid metabolic process] which results in increased abundance of Lipids], in Skull, Bone Marrow, Stromal Cells, Cell Line (PMID 34323617)
- tesaglitazar promotes the reaction [[[the compound co-treated with INS1 protein] affects cellular lipid metabolic process] which results in increased abundance of Lipids], in 3T3-L1 Cells (PMID 34323617)
- tesaglitazar promotes the reaction [[[Dexamethasone co-treated with the compound co-treated with INS1 protein] affects cellular lipid metabolic process] which results in increased abundance of Lipids], in 3T3-L1 Cells (PMID 34323617)
- tesaglitazar promotes the reaction [[[Dexamethasone co-treated with the compound co-treated with INS1 protein] affects cellular lipid metabolic process] which results in increased abundance of Lipids], in Skull, Bone Marrow, Stromal Cells, Cell Line (PMID 34323617)
- tetrabromobisphenol A promotes the reaction [[[Dexamethasone co-treated with the compound co-treated with INS1 protein] affects cellular lipid metabolic process] which results in increased abundance of Lipids], in Skull, Bone Marrow, Stromal Cells, Cell Line (PMID 34323617)
- Tretinoin inhibits the reaction [[[Dexamethasone co-treated with the compound co-treated with INS1 protein] affects cellular lipid metabolic process] which results in increased abundance of Lipids], in 3T3-L1 Cells (PMID 34323617)
- tributyltin promotes the reaction [[[the compound co-treated with INS1 protein] affects cellular lipid metabolic process] which results in increased abundance of Lipids], in 3T3-L1 Cells (PMID 34323617)
- tributyltin promotes the reaction [[[Dexamethasone co-treated with the compound co-treated with INS1 protein] affects cellular lipid metabolic process] which results in increased abundance of Lipids], in Skull, Bone Marrow, Stromal Cells, Cell Line (PMID 34323617)
- triflumizol promotes the reaction [[[the compound co-treated with INS1 protein] affects cellular lipid metabolic process] which results in increased abundance of Lipids], in 3T3-L1 Cells (PMID 34323617)
- triflumizol promotes the reaction [[[Dexamethasone co-treated with the compound co-treated with INS1 protein] affects cellular lipid metabolic process] which results in increased abundance of Lipids], in Skull, Bone Marrow, Stromal Cells, Cell Line (PMID 34323617)
- triphenyl phosphate promotes the reaction [[[the compound co-treated with INS1 protein] affects cellular lipid metabolic process] which results in increased abundance of Lipids], in 3T3-L1 Cells (PMID 34323617)
- triphenyl phosphate promotes the reaction [[[Dexamethasone co-treated with the compound co-treated with INS1 protein] affects cellular lipid metabolic process] which results in increased abundance of Lipids], in 3T3-L1 Cells (PMID 34323617)
- triphenyl phosphate promotes the reaction [[[Dexamethasone co-treated with the compound co-treated with INS1 protein] affects cellular lipid metabolic process] which results in increased abundance of Lipids], in Skull, Bone Marrow, Stromal Cells, Cell Line (PMID 34323617)
- triphenyltin chloride promotes the reaction [[[the compound co-treated with INS1 protein] affects cellular lipid metabolic process] which results in increased abundance of Lipids], in 3T3-L1 Cells (PMID 34323617)
- triphenyltin chloride promotes the reaction [[[Dexamethasone co-treated with the compound co-treated with INS1 protein] affects cellular lipid metabolic process] which results in increased abundance of Lipids], in Skull, Bone Marrow, Stromal Cells, Cell Line (PMID 34323617)
- Troglitazone promotes the reaction [[[the compound co-treated with INS1 protein] affects cellular lipid metabolic process] which results in increased abundance of Lipids], in 3T3-L1 Cells (PMID 34323617)
- Troglitazone promotes the reaction [[[Dexamethasone co-treated with the compound co-treated with INS1 protein] affects cellular lipid metabolic process] which results in increased abundance of Lipids], in 3T3-L1 Cells (PMID 34323617)
- [BMP7 protein co-treated with INS1 protein co-treated with Triiodothyronine co-treated with the compound co-treated with Dexamethasone co-treated with Indomethacin co-treated with Nicotine] results in increased cellular metabolic process, in Mesenchymal Stem Cells, Cell Line (PMID 33091441)
- [Antimycin A co-treated with the compound co-treated with Dexamethasone co-treated with INS1 protein] results in decreased cellular respiration, in Cells, Cultured, Mitochondria (PMID 32417366)
- [Rosiglitazone co-treated with Dexamethasone co-treated with the compound co-treated with INS1 protein] results in increased cellular respiration, in 3T3-L1 Cells (PMID 34323617)

Compound: 1-Methyl-3-isobutylxanthine (MeSH D015056)
